Proposed mechanism of re-sensitivity to TKI by regulation of glutamine metabolism
Elucidation and Regulation of Tyrosine Kinase Inhibitor Resistance in Renal Cell Carcinoma Cells from the Perspective of Glutamine Metabolism. Kento Morozumi, et al. Metabolites. 2024 Mar;14(3). PMC10971907, F6

The proposed mechanism of re-sensitivity to TKI by regulation of glutamine metabolism. (a) During TKI-sensitivity, In TKI-sensitive cells, VEGF signaling pathway can be controlled by TKI. (b) TKI cannot fully suppress the overexpressed VEGFR2 during TKI-resistance in TKI-resistant counterparts, leading to a continuous activation of VEGF signaling. (c) When regulating glutamine metabolism by ASCT2 KD, re-sensitivity to TKI can be inducted achieved even after TKI-resistance, by the downregulation of VEGFR2, activation of PTEN and suppression of VEGF signaling

Possible Homo sapiens genes, matched automatically to the figure's text: SLC1A5, VEGFA, VEGFB, VEGFC, VEGFD, PGF, KDR, PTEN, PIK3CA, PIK3CB, PIK3CD, PIK3CG, PIK3R3, PIK3R4, PIK3R5, PIK3R6, PIK3R1, PIK3R2, AKT1, AKT2, AKT3, MTOR, HIF1A, SETD2, ARNT
